MNXR128389: Delta(3)-Delta(2)-enoyl-CoA isomerase

Reaction: (2E)-hexenoyl-CoA (MNXM1104717) + 4 H(+) (MNXM1) = trans-3-Hexenoyl-CoA (MNXM1364161)
Mass and charge balanced.
EC numbers: 5.3.3; 5.3.3.8 (Delta(3)-Delta(2)-enoyl-CoA isomerase)

The same reaction in each source database:
- SABIO-RK 9714: trans-3-Hexenoyl-CoA = trans-Hex-2-enoyl-CoA
